L-threonine---[L-threonyl-carrier protein] ligase
KEGG ortholog K16126
Symbol: syrB1
EC: 6.2.1.70

## Pathways
- Nonribosomal peptide structures (map01054)

## Functional classification
- KEGG Orthology (KO) > Brite Hierarchies > Protein families: metabolism > Polyketide biosynthesis proteins
- Enzymes > 6. Ligases > 6.2  Forming carbon-sulfur bonds > 6.2.1  Acid-thiol ligases > 6.2.1.70  L-threonine---[L-threonyl-carrier protein] ligase
- Polyketide biosynthesis proteins > Nonribosomal peptide synthetase (NRPS) > Nonlinear NRPS > Syringomycin synthetase

## Cross-references
- COG: COG1020

## References
- Mootz HD et al. Ways of assembling complex natural products on modular nonribosomal peptide synthetases.
